Kcne4 (MGI:MGI:1891125)
GO-CAM causal activity model. Organism: Mus musculus.

Annotated activities:
- Kcne4 has potassium channel activity [sequence similarity: PMID 10219239]
Other statements:
- Kcne4 (part of voltage-gated potassium channel complex) [sequence similarity: PMID 10219239]